PAIP1 (Homo sapiens): relations recorded in Comparative Toxicogenomics Database
Pathway Commons computed the links between genes from records about chemicals. Many just mean that two genes share a chemical or a treatment in the cited papers.

PAIP1 has its expression controlled by FGF2 [PMID 37664457]; INS [PMID 28628672]; NOG [PMID 27188386]; TP53 [PMID 15016801].
PAIP1 has its state changed by OGA.
PAIP1 is affected by (-)-demecolcine [PMID 23649840]; 3-isobutyl-1-methyl-7H-xanthine [PMID 28628672]; 4-hydroxynon-2-enal [PMID 12419474]; 5-fluorouracil; Copper [PMID 20971185]; N(alpha)-methyl-L-tryptophan [PMID 31054353]; Vincristine [PMID 23649840]; all-trans-retinoic acid [PMID 23724009]; amphotericin B [PMID 20849824]; aristolochic acid A [PMID 33212167]; atrazine [PMID 22378314]; benzo[a]pyrene [PMID 27901495]; benzo[a]pyrene diol epoxide I [PMID 19150397]; bisphenol A [PMID 28628672, 29275510, 33670352]; caffeine [PMID 35688186]; cisplatin [PMID 20849824]; cobalt dichloride [PMID 19376846]; copper(II) sulfate [PMID 19549813]; coumestrol [PMID 19167446]; cyclophosphamide [PMID 20849824]; deguelin [PMID 33512557]; dexamethasone [PMID 28628672]; dicrotophos [PMID 28302478]; dorsomorphin [PMID 27188386]; doxorubicin [PMID 29803840].
PAIP1 is affected by enzyme inhibitor [PMID 23301498]; hydrogen peroxide [PMID 12419474]; indometacin [PMID 28628672]; ivermectin [PMID 32959892]; methylmercury chloride [PMID 28001369]; paracetamol [PMID 21420995, 26497421]; silicon dioxide [PMID 25351596]; trichostatin A [PMID 24935251, 26272509, 27188386]; valproic acid [PMID 23179753, 27188386]; zinc dichloride [PMID 18947441].